5-hydroxydecanoic acid
Homo sapiens, Comparative Toxicogenomics Database, MeSH C052853

Interactions in context:
- 5-hydroxydecanoic acid inhibits the reaction [Diazoxide results in increased expression of BCL2L1 mRNA alternative form] (PMID 15326191)
- 5-hydroxydecanoic acid inhibits the reaction [Diazoxide results in increased expression of BCL2L1 protein alternative form] (PMID 15326191)
- 5-hydroxydecanoic acid inhibits the reaction [Diazoxide inhibits the reaction [Oxygen deficiency results in increased expression of FLT1 protein]] (PMID 25371888)
- 5-hydroxydecanoic acid inhibits the reaction [Diazoxide results in increased activity of NFKB1 protein] (PMID 15326191)

Effects on cell and tissue processes:
- 5-hydroxydecanoic acid inhibits the reaction [Diazoxide inhibits the reaction [Etoposide results in increased apoptotic process]], in HL-60 Cells (PMID 15326191)
- 5-hydroxydecanoic acid inhibits the reaction [Diazoxide results in decreased apoptotic process], in Keratinocytes, Cell Line (PMID 17301957)
- 5-hydroxydecanoic acid inhibits the reaction [Pinacidil results in decreased apoptotic process], in Keratinocytes, Cell Line (PMID 17301957)
- 5-hydroxydecanoic acid affects the reaction [Diazoxide affects regulation of mitochondrial membrane potential], in Keratinocytes, Cell Line (PMID 17301957)
- 5-hydroxydecanoic acid affects the reaction [Pinacidil affects regulation of mitochondrial membrane potential], in Keratinocytes, Cell Line (PMID 17301957)
